bisphenol S
Meriones unguiculatus, Comparative Toxicogenomics Database, MeSH C543008

Bisphenol S results in increased expression of protein:
- AR, ESR1, ESR2 (PMID 30822521)

Effects on cell and tissue processes:
- bisphenol S results in increased cell population proliferation, in Prostate, Epithelium (PMID 30822521)
